Cell Envelope Biosynthesis in Escherichia coli
Subsystem of Feist2007_EcMetabol_flux1 (BioModels MODEL3023609334), a genome-scale metabolic model of Escherichia coli. It holds 134 reactions and 53 genes.

1. 3 oxoacyl acyl carrier protein reductase n C40 (3OAR40), EC 1.1.1.100
   Acetoacetyl ACP + H + Nicotinamide adenine dinucleotide phosphate reduced <-> 3R 3 Hydroxyacyl acyl carrier protein + NADP+  (cytosol)
   Genes: fabG

2. 3 hydroxyacyl acyl carrier protein dehydratase n C40 (3HAD40), EC 4.2.1.58
   3R 3 Hydroxyacyl acyl carrier protein -> But 2 enoyl acyl carrier protein + H2O  (cytosol)
   Genes: fabA or fabZ

3. enoyl acyl carrier protein reductase NADH n C40 (EAR40x), EC 1.3.1.9
   But 2 enoyl acyl carrier protein + H + Nicotinamide adenine dinucleotide reduced -> Butyryl ACP n C40ACP + NAD+  (cytosol)
   Genes: fabI

4. 3 oxoacyl acyl carrier protein synthase n C60 (3OAS60), EC 2.3.1.41
   Butyryl ACP n C40ACP + H + Malonyl acyl carrier protein -> 3 Oxohexanoyl acyl carrier protein + acyl carrier protein + CO2  (cytosol)
   Genes: fabB or fabF

5. 3 oxoacyl acyl carrier protein reductase n C60 (3OAR60), EC 1.1.1.100
   3 Oxohexanoyl acyl carrier protein + H + Nicotinamide adenine dinucleotide phosphate reduced <-> R 3 Hydroxyhexanoyl acyl carrier protein + NADP+  (cytosol)
   Genes: fabG

6. 3 hydroxyacyl acyl carrier protein dehydratase n C60 (3HAD60), EC 4.2.1.58
   R 3 Hydroxyhexanoyl acyl carrier protein -> H2O + trans Hex 2 enoyl acyl carrier protein  (cytosol)
   Genes: fabA or fabZ

7. enoyl acyl carrier protein reductase NADH n C60 (EAR60x), EC 1.3.1.9
   H + Nicotinamide adenine dinucleotide reduced + trans Hex 2 enoyl acyl carrier protein -> Hexanoyl ACP n C60ACP + NAD+  (cytosol)
   Genes: fabI

8. 3 oxoacyl acyl carrier protein synthase n C80 (3OAS80), EC 2.3.1.41
   H + Hexanoyl ACP n C60ACP + Malonyl acyl carrier protein -> 3 Oxooctanoyl acyl carrier protein + acyl carrier protein + CO2  (cytosol)
   Genes: fabB or fabF

9. 3 oxoacyl acyl carrier protein reductase n C80 (3OAR80), EC 1.1.1.100
   3 Oxooctanoyl acyl carrier protein + H + Nicotinamide adenine dinucleotide phosphate reduced <-> R 3 Hydroxyoctanoyl acyl carrier protein + NADP+  (cytosol)
   Genes: fabG

10. 3 hydroxyacyl acyl carrier protein dehydratase n C80 (3HAD80), EC 4.2.1.58
   R 3 Hydroxyoctanoyl acyl carrier protein -> H2O + trans Oct 2 enoyl acyl carrier protein  (cytosol)
   Genes: fabA or fabZ

11. enoyl acyl carrier protein reductase NADH n C80 (EAR80x), EC 1.3.1.9
   H + Nicotinamide adenine dinucleotide reduced + trans Oct 2 enoyl acyl carrier protein -> NAD+ + Octanoyl ACP n C80ACP  (cytosol)
   Genes: fabI

12. 3 oxoacyl acyl carrier protein synthase n C100 (3OAS100), EC 2.3.1.41
   H + Malonyl acyl carrier protein + Octanoyl ACP n C80ACP -> 3 Oxodecanoyl acyl carrier protein + acyl carrier protein + CO2  (cytosol)
   Genes: fabB or fabF

13. 3 oxoacyl acyl carrier protein reductase n C100 (3OAR100), EC 1.1.1.100
   3 Oxodecanoyl acyl carrier protein + H + Nicotinamide adenine dinucleotide phosphate reduced <-> R 3 Hydroxydecanoyl acyl carrier protein + NADP+  (cytosol)
   Genes: fabG

14. 3 hydroxyacyl acyl carrier protein dehydratase n C100 (3HAD100), EC 4.2.1.60
   R 3 Hydroxydecanoyl acyl carrier protein -> H2O + trans Dec 2 enoyl acyl carrier protein  (cytosol)
   Genes: fabA or fabZ

15. enoyl acyl carrier protein reductase NADH n C100 (EAR100x), EC 1.3.1.9
   H + Nicotinamide adenine dinucleotide reduced + trans Dec 2 enoyl acyl carrier protein -> Decanoyl ACP n C100ACP + NAD+  (cytosol)
   Genes: fabI

16. 3 oxoacyl acyl carrier protein synthase n C120 (3OAS120), EC 2.3.1.41
   Decanoyl ACP n C100ACP + H + Malonyl acyl carrier protein -> 3 Oxododecanoyl acyl carrier protein + acyl carrier protein + CO2  (cytosol)
   Genes: fabB or fabF

17. 3 oxoacyl acyl carrier protein reductase n C120 (3OAR120), EC 1.1.1.100
   3 Oxododecanoyl acyl carrier protein + H + Nicotinamide adenine dinucleotide phosphate reduced <-> R 3 Hydroxydodecanoyl acyl carrier protein + NADP+  (cytosol)
   Genes: fabG

18. 3 hydroxyacyl acyl carrier protein dehydratase n C120 (3HAD120), EC 4.2.1.61
   R 3 Hydroxydodecanoyl acyl carrier protein -> H2O + trans Dodec 2 enoyl acyl carrier protein  (cytosol)
   Genes: fabA or fabZ

19. enoyl acyl carrier protein reductase NADH n C120 (EAR120x), EC 1.3.1.9
   H + Nicotinamide adenine dinucleotide reduced + trans Dodec 2 enoyl acyl carrier protein -> Dodecanoyl ACP n C120ACP + NAD+  (cytosol)
   Genes: fabI

20. 3 oxoacyl acyl carrier protein synthase n C140 (3OAS140), EC 2.3.1.41
   Dodecanoyl ACP n C120ACP + H + Malonyl acyl carrier protein -> 3 Oxotetradecanoyl acyl carrier protein + acyl carrier protein + CO2  (cytosol)
   Genes: fabB or fabF

21. 3 oxoacyl acyl carrier protein reductase n C140 (3OAR140), EC 1.1.1.100
   3 Oxotetradecanoyl acyl carrier protein + H + Nicotinamide adenine dinucleotide phosphate reduced <-> R 3 Hydroxytetradecanoyl acyl carrier protein + NADP+  (cytosol)
   Genes: fabG

22. 3 hydroxyacyl acyl carrier protein dehydratase n C140 (3HAD140), EC 4.2.1.61
   R 3 Hydroxytetradecanoyl acyl carrier protein -> H2O + trans Tetradec 2 enoyl acyl carrier protein  (cytosol)
   Genes: fabA or fabZ

23. enoyl acyl carrier protein reductase NADH n C140 (EAR140x), EC 1.3.1.9
   H + Nicotinamide adenine dinucleotide reduced + trans Tetradec 2 enoyl acyl carrier protein -> Myristoyl ACP n C140ACP + NAD+  (cytosol)
   Genes: fabI

24. 3 oxoacyl acyl carrier protein synthase n C160 (3OAS160), EC 2.3.1.41
   H + Malonyl acyl carrier protein + Myristoyl ACP n C140ACP -> 3 Oxohexadecanoyl acyl carrier protein + acyl carrier protein + CO2  (cytosol)
   Genes: fabB or fabF

25. 3 oxoacyl acyl carrier protein reductase n C160 (3OAR160), EC 1.1.1.100
   3 Oxohexadecanoyl acyl carrier protein + H + Nicotinamide adenine dinucleotide phosphate reduced <-> R 3 hydroxypalmitoyl acyl carrier protein + NADP+  (cytosol)
   Genes: fabG

26. 3 hydroxyacyl acyl carrier protein dehydratase n C160 (3HAD160), EC 4.2.1.61
   R 3 hydroxypalmitoyl acyl carrier protein -> H2O + trans Hexadec 2 enoyl acyl carrier protein  (cytosol)
   Genes: fabA or fabZ

27. enoyl acyl carrier protein reductase NADH n C160 (EAR160x), EC 1.3.1.9
   H + Nicotinamide adenine dinucleotide reduced + trans Hexadec 2 enoyl acyl carrier protein -> NAD+ + Palmitoyl ACP n C160ACP  (cytosol)
   Genes: fabI

28. 3 oxoacyl acyl carrier protein synthase n C180 (3OAS180), EC 2.3.1.41
   H + Malonyl acyl carrier protein + Palmitoyl ACP n C160ACP -> 3 Oxooctadecanoyl acyl carrier protein + acyl carrier protein + CO2  (cytosol)
   Genes: fabF or fabB

29. 3 oxoacyl acyl carrier protein reductase n C180 (3OAR180), EC 1.1.1.100
   3 Oxooctadecanoyl acyl carrier protein + H + Nicotinamide adenine dinucleotide phosphate reduced <-> R 3 Hydroxyoctadecanoyl acyl carrier protein + NADP+  (cytosol)
   Genes: fabG

30. 3 hydroxyacyl acyl carrier protein dehydratase n C180 (3HAD180), EC 4.2.1.61
   R 3 Hydroxyoctadecanoyl acyl carrier protein -> H2O + trans octadec 2 enoyl acyl carrier protein  (cytosol)
   Genes: fabA or fabZ

31. enoyl acyl carrier protein reductase NADH n C180 (EAR180x), EC 1.3.1.9
   H + Nicotinamide adenine dinucleotide reduced + trans octadec 2 enoyl acyl carrier protein -> NAD+ + Octadecanoyl ACP n C180ACP  (cytosol)
   Genes: fabI

32. enoyl acyl carrier protein reductase NADPH n C180 (EAR180y), EC 1.3.1.10
   H + Nicotinamide adenine dinucleotide phosphate reduced + trans octadec 2 enoyl acyl carrier protein -> NADP+ + Octadecanoyl ACP n C180ACP  (cytosol)
   Genes: fabI

33. acyl acyl carrier protein synthetase n C140 (AACPS1), EC 6.2.1.20
   acyl carrier protein + ATP + tetradecanoate n C140 -> AMP + Myristoyl ACP n C140ACP + Diphosphate  (cytosol)
   Genes: aas and acpP

34. fatty acyl ACP hydrolase (FA140ACPHi), EC 3.1.2.14
   H2O + Myristoyl ACP n C140ACP -> acyl carrier protein + H + tetradecanoate n C140  (cytosol)
   Genes: acpH

35. acyl acyl carrier protein synthetase n C141 (AACPS2), EC 6.2.1.20
   acyl carrier protein + ATP + tetradecenoate n C141 -> AMP + Diphosphate + cis tetradec 7 enoyl acyl carrier protein n C141  (cytosol)
   Genes: aas and acpP

36. 3 oxoacyl acyl carrier protein synthase n C161 (3OAS161), EC 2.3.1.41
   H + Malonyl acyl carrier protein + cis tetradec 7 enoyl acyl carrier protein n C141 -> 3 oxo cis palm 9 eoyl acyl carrier protein + acyl carrier protein + CO2  (cytosol)
   Genes: fabB

37. 3 oxoacyl acyl carrier protein reductase n C161 (3OAR161), EC 1.1.1.100
   3 oxo cis palm 9 eoyl acyl carrier protein + H + Nicotinamide adenine dinucleotide phosphate reduced -> R 3 hydroxy cis palm 9 eoyl acyl carrier protein + NADP+  (cytosol)
   Genes: fabG

38. 3 hydroxyacyl acyl carrier protein dehydratase n C161 (3HAD161), EC 4.2.1.61
   R 3 hydroxy cis palm 9 eoyl acyl carrier protein -> H2O + trans 3 cis 9 palmitoleoyl acyl carrier protein  (cytosol)
   Genes: fabZ or fabA

39. enoyl acyl carrier protein reductase NADH n C161 (EAR161x), EC 1.3.1.9
   H + Nicotinamide adenine dinucleotide reduced + trans 3 cis 9 palmitoleoyl acyl carrier protein -> cis hexadec 9 enoyl acyl carrier protein n C161 + NAD+  (cytosol)
   Genes: fabI

40. 3 oxoacyl acyl carrier protein synthase n C181 (3OAS181), EC 2.3.1.41
   H + cis hexadec 9 enoyl acyl carrier protein n C161 + Malonyl acyl carrier protein -> 3 oxo cis vacc 11 enoyl acyl carrier protein + acyl carrier protein + CO2  (cytosol)
   Genes: fabF

41. 3 oxoacyl acyl carrier protein reductase n C181 (3OAR181), EC 1.1.1.100
   3 oxo cis vacc 11 enoyl acyl carrier protein + H + Nicotinamide adenine dinucleotide phosphate reduced -> R 3 hydroxy cis vacc 11 enoyl acyl carrier protein + NADP+  (cytosol)
   Genes: fabG

42. 3 hydroxyacyl acyl carrier protein dehydratase n C181 (3HAD181), EC 4.2.1.61
   R 3 hydroxy cis vacc 11 enoyl acyl carrier protein -> H2O + trans 3 cis 11 vacceoyl acyl carrier protein  (cytosol)
   Genes: fabZ or fabA

43. enoyl acyl carrier protein reductase NADH n C181 (EAR181x), EC 1.3.1.9
   H + Nicotinamide adenine dinucleotide reduced + trans 3 cis 11 vacceoyl acyl carrier protein -> NAD+ + cis octadec 11 enoyl acyl carrier protein n C181  (cytosol)
   Genes: fabI

44. enoyl acyl carrier protein reductase NADPH n C181 (EAR181y), EC 1.3.1.10
   H + Nicotinamide adenine dinucleotide phosphate reduced + trans 3 cis 11 vacceoyl acyl carrier protein -> NADP+ + cis octadec 11 enoyl acyl carrier protein n C181  (cytosol)
   Genes: fabI

45. acyl acyl carrier protein synthetase n C160 (AACPS3), EC 6.2.1.20
   acyl carrier protein + ATP + Hexadecanoate n C160 -> AMP + Palmitoyl ACP n C160ACP + Diphosphate  (cytosol)
   Genes: aas and acpP

46. fatty acyl ACP hydrolase (FA160ACPHi), EC 3.1.2.14
   H2O + Palmitoyl ACP n C160ACP -> acyl carrier protein + H + Hexadecanoate n C160  (cytosol)
   Genes: acpH

47. acyl acyl carrier protein synthetase n C161 (AACPS4), EC 6.2.1.20
   acyl carrier protein + ATP + Hexadecenoate n C161 -> AMP + cis hexadec 9 enoyl acyl carrier protein n C161 + Diphosphate  (cytosol)
   Genes: aas and acpP

48. fatty acyl ACP hydrolase (FA161ACPHi), EC 3.1.2.14
   H2O + cis hexadec 9 enoyl acyl carrier protein n C161 -> acyl carrier protein + H + Hexadecenoate n C161  (cytosol)
   Genes: acpH

49. acyl acyl carrier protein synthetase n C181 (AACPS5), EC 6.2.1.20
   acyl carrier protein + ATP + octadecenoate n C181 -> AMP + cis octadec 11 enoyl acyl carrier protein n C181 + Diphosphate  (cytosol)
   Genes: aas and acpP

50. acyl acyl carrier protein synthetase n C180 (AACPS6), EC 6.2.1.20
   acyl carrier protein + ATP + octadecanoate n C180 -> AMP + Octadecanoyl ACP n C180ACP + Diphosphate  (cytosol)
   Genes: aas and acpP

51. acyl acyl carrier protein synthetase n C120 (AACPS7), EC 6.2.1.20
   acyl carrier protein + ATP + Dodecanoate n C120 -> AMP + Dodecanoyl ACP n C120ACP + Diphosphate  (cytosol)
   Genes: aas and acpP

52. fatty acyl ACP hydrolase (FA120ACPHi), EC 3.1.2.14
   Dodecanoyl ACP n C120ACP + H2O -> acyl carrier protein + Dodecanoate n C120 + H  (cytosol)
   Genes: acpH

53. acyl acyl carrier protein synthetase n C100 (AACPS8), EC 6.2.1.20
   acyl carrier protein + ATP + Decanoate n C100 -> AMP + Decanoyl ACP n C100ACP + Diphosphate  (cytosol)
   Genes: aas and acpP

54. fatty acyl ACP hydrolase (FA100ACPHi), EC 3.1.2.14
   Decanoyl ACP n C100ACP + H2O -> acyl carrier protein + Decanoate n C100 + H  (cytosol)
   Genes: acpH

55. acyl acyl carrier protein synthetase n C80 (AACPS9), EC 6.2.1.20
   acyl carrier protein + ATP + octanoate n C80 -> AMP + Octanoyl ACP n C80ACP + Diphosphate  (cytosol)
   Genes: aas and acpP

56. fatty acyl ACP hydrolase (FA80ACPHi), EC 3.1.2.14
   H2O + Octanoyl ACP n C80ACP -> acyl carrier protein + H + octanoate n C80  (cytosol)
   Genes: acpH

57. enoyl acyl carrier protein reductase NADPH n C161 (EAR161y), EC 1.3.1.10
   H + Nicotinamide adenine dinucleotide phosphate reduced + trans 3 cis 9 palmitoleoyl acyl carrier protein -> cis hexadec 9 enoyl acyl carrier protein n C161 + NADP+  (cytosol)
   Genes: fabI

58. fatty acyl ACP hydrolase (FA141ACPHi), EC 3.1.2.14
   H2O + cis tetradec 7 enoyl acyl carrier protein n C141 -> acyl carrier protein + H + tetradecenoate n C141  (cytosol)
   Genes: acpH

59. enoyl acyl carrier protein reductase NADPH n C160 (EAR160y), EC 1.3.1.10
   H + Nicotinamide adenine dinucleotide phosphate reduced + trans Hexadec 2 enoyl acyl carrier protein -> NADP+ + Palmitoyl ACP n C160ACP  (cytosol)
   Genes: fabI

60. enoyl acyl carrier protein reductase NADPH n C140 (EAR140y), EC 1.3.1.10
   H + Nicotinamide adenine dinucleotide phosphate reduced + trans Tetradec 2 enoyl acyl carrier protein -> Myristoyl ACP n C140ACP + NADP+  (cytosol)
   Genes: fabI

61. enoyl acyl carrier protein reductase NADPH n C120 (EAR120y), EC 1.3.1.10
   H + Nicotinamide adenine dinucleotide phosphate reduced + trans Dodec 2 enoyl acyl carrier protein -> Dodecanoyl ACP n C120ACP + NADP+  (cytosol)
   Genes: fabI

62. enoyl acyl carrier protein reductase NADPH n C100 (EAR100y), EC 1.3.1.10
   H + Nicotinamide adenine dinucleotide phosphate reduced + trans Dec 2 enoyl acyl carrier protein -> Decanoyl ACP n C100ACP + NADP+  (cytosol)
   Genes: fabI

63. trans 2 decenoyl ACP isomerase (T2DECAI)
   trans Dec 2 enoyl acyl carrier protein <-> cis dec 3 enoyl acyl carrier protein n C101  (cytosol)
   Genes: fabA

64. 3 oxoacyl acyl carrier protein synthase n C121 (3OAS121), EC 2.3.1.41
   cis dec 3 enoyl acyl carrier protein n C101 + H + Malonyl acyl carrier protein -> 3 oxo cis dodec 5 enoyl acyl carrier protein + acyl carrier protein + CO2  (cytosol)
   Genes: fabB

65. 3 oxoacyl acyl carrier protein reductase n C121 (3OAR121), EC 1.1.1.100
   3 oxo cis dodec 5 enoyl acyl carrier protein + H + Nicotinamide adenine dinucleotide phosphate reduced -> R 3 hydroxy cis dodec 5 enoyl acyl carrier protein + NADP+  (cytosol)
   Genes: fabG

66. 3 hydroxyacyl acyl carrier protein dehydratase n C121 (3HAD121), EC 4.2.1.61
   R 3 hydroxy cis dodec 5 enoyl acyl carrier protein -> H2O + trans 3 cis 5 dodecenoyl acyl carrier protein  (cytosol)
   Genes: fabZ or fabA

67. enoyl acyl carrier protein reductase NADH n C121 (EAR121x), EC 1.3.1.9
   H + Nicotinamide adenine dinucleotide reduced + trans 3 cis 5 dodecenoyl acyl carrier protein -> cis dodec 5 enoyl acyl carrier protein n C121 + NAD+  (cytosol)
   Genes: fabI

68. 3 oxoacyl acyl carrier protein synthase n C141 (3OAS141), EC 2.3.1.41
   cis dodec 5 enoyl acyl carrier protein n C121 + H + Malonyl acyl carrier protein -> 3 oxo cis myristol 7 eoyl acyl carrier protein + acyl carrier protein + CO2  (cytosol)
   Genes: fabB

69. 3 oxoacyl acyl carrier protein reductase n C141 (3OAR141), EC 1.1.1.100
   3 oxo cis myristol 7 eoyl acyl carrier protein + H + Nicotinamide adenine dinucleotide phosphate reduced -> R 3 hydroxy cis myristol 7 eoyl acyl carrier protein + NADP+  (cytosol)
   Genes: fabG

70. 3 hydroxyacyl acyl carrier protein dehydratase n C141 (3HAD141), EC 4.2.1.61
   R 3 hydroxy cis myristol 7 eoyl acyl carrier protein -> H2O + trans 3 cis 7 myristoleoyl acyl carrier protein  (cytosol)
   Genes: fabA or fabZ

71. enoyl acyl carrier protein reductase NADH n C141 (EAR141x), EC 1.3.1.9
   H + Nicotinamide adenine dinucleotide reduced + trans 3 cis 7 myristoleoyl acyl carrier protein -> NAD+ + cis tetradec 7 enoyl acyl carrier protein n C141  (cytosol)
   Genes: fabI

72. enoyl acyl carrier protein reductase NADPH n C141 (EAR141y), EC 1.3.1.10
   H + Nicotinamide adenine dinucleotide phosphate reduced + trans 3 cis 7 myristoleoyl acyl carrier protein -> NADP+ + cis tetradec 7 enoyl acyl carrier protein n C141  (cytosol)
   Genes: fabI

73. enoyl acyl carrier protein reductase NADPH n C121 (EAR121y), EC 1.3.1.10
   H + Nicotinamide adenine dinucleotide phosphate reduced + trans 3 cis 5 dodecenoyl acyl carrier protein -> cis dodec 5 enoyl acyl carrier protein n C121 + NADP+  (cytosol)
   Genes: fabI

74. enoyl acyl carrier protein reductase NADPH n C80 (EAR80y), EC 1.3.1.10
   H + Nicotinamide adenine dinucleotide phosphate reduced + trans Oct 2 enoyl acyl carrier protein -> NADP+ + Octanoyl ACP n C80ACP  (cytosol)
   Genes: fabI

75. enoyl acyl carrier protein reductase NADPH n C60 (EAR60y), EC 1.3.1.10
   H + Nicotinamide adenine dinucleotide phosphate reduced + trans Hex 2 enoyl acyl carrier protein -> Hexanoyl ACP n C60ACP + NADP+  (cytosol)
   Genes: fabI

76. enoyl acyl carrier protein reductase NADPH n C40 (EAR40y), EC 1.3.1.10
   But 2 enoyl acyl carrier protein + H + Nicotinamide adenine dinucleotide phosphate reduced -> Butyryl ACP n C40ACP + NADP+  (cytosol)
   Genes: fabI

77. D alanine D alanine ligase reversible (ALAALAr), EC 6.3.2.4
   2 D Alanine + ATP <-> ADP + D Alanyl D alanine + H + Phosphate  (cytosol)
   Genes: ddlA or ddlB

78. UDP N acetylmuramoyl L alanyl D glutamyl meso 2 6 diaminopimeloyl D alanyl D alanine synthetase (UGMDDS), EC 6.3.2.15
   D Alanyl D alanine + ATP + UDP N acetylmuramoyl L alanyl D gamma glutamyl meso 2 6 diaminopimelate -> ADP + H + Phosphate + UDP N acetylmuramoyl L alanyl D glutamyl meso 2 6 diaminopimeloyl D alanyl D alanine  (cytosol)
   Genes: murF

79. phospho N acetylmuramoyl pentapeptide transferase meso 2 6 diaminopimelate (PAPPT3), EC 2.7.8.13
   Undecaprenyl phosphate + UDP N acetylmuramoyl L alanyl D glutamyl meso 2 6 diaminopimeloyl D alanyl D alanine -> Undecaprenyl diphospho N acetylmuramoyl L alanyl D glutamyl meso 2 6 diaminopimeloyl D alanyl D alanine + UMP  (cytosol)
   Genes: mraY

80. UDP N acetylglucosamine N acetylmuramyl pentapeptide pyrophosphoryl undecaprenol N acetylglucosamine transferase (UAGPT3), EC 2.4.1.227
   UDP N acetyl D glucosamine + Undecaprenyl diphospho N acetylmuramoyl L alanyl D glutamyl meso 2 6 diaminopimeloyl D alanyl D alanine -> H + Undecaprenyl diphospho N acetylmuramoyl N acetylglucosamine L ala D glu meso 2 6 diaminopimeloyl D ala D ala + UDP  (cytosol)
   Genes: murG

81. Ethanolamine ammonia lyase (ETHAAL), EC 4.3.1.7
   Ethanolamine -> Acetaldehyde + Ammonium  (cytosol)
   Genes: eutC and eutB

82. fatty acid CoA ligase decanoate transport via vectoral Co A coupling (FACOAL100t2pp), EC 6.2.1.3
   ATP [cytosol] + CoA [cytosol] + Decanoate n C100 [periplasm] + H [periplasm] -> AMP [cytosol] + Decanoyl CoA n C100CoA [cytosol] + H [cytosol] + Diphosphate [cytosol]
   Genes: fadD or fadK

83. fatty acid CoA thioesterase decanoate (FACOAE100), EC 3.1.2.2
   Decanoyl CoA n C100CoA + H2O -> CoA + Decanoate n C100 + H  (cytosol)
   Genes: tesB

84. fatty acid CoA ligase dodecanoate transport via vectoral Co A coupling (FACOAL120t2pp), EC 6.2.1.3
   ATP [cytosol] + CoA [cytosol] + Dodecanoate n C120 [periplasm] + H [periplasm] -> AMP [cytosol] + Dodecanoyl CoA n C120CoA [cytosol] + H [cytosol] + Diphosphate [cytosol]
   Genes: fadK or fadD

85. fatty acid CoA thioesterase dodecanoate (FACOAE120), EC 3.1.2.2
   Dodecanoyl CoA n C120CoA + H2O -> CoA + Dodecanoate n C120 + H  (cytosol)
   Genes: tesB

86. fatty acid CoA ligase tetradecanoate transport via vectoral Co A coupling (FACOAL140t2pp), EC 6.2.1.3
   ATP [cytosol] + CoA [cytosol] + H [periplasm] + tetradecanoate n C140 [periplasm] -> AMP [cytosol] + H [cytosol] + Diphosphate [cytosol] + Tetradecanoyl CoA n C140CoA [cytosol]
   Genes: fadD or fadK

87. fatty acid CoA thioesterase tetradecanoate (FACOAE140), EC 3.1.2.2
   H2O + Tetradecanoyl CoA n C140CoA -> CoA + H + tetradecanoate n C140  (cytosol)
   Genes: tesB

88. fatty acid CoA ligase tetradecenoate transport via vectoral Co A coupling (FACOAL141t2pp), EC 6.2.1.3
   ATP [cytosol] + CoA [cytosol] + H [periplasm] + tetradecenoate n C141 [periplasm] -> AMP [cytosol] + H [cytosol] + Diphosphate [cytosol] + Tetradecenoyl CoA n C141CoA [cytosol]
   Genes: fadK or fadD

89. fatty acid CoA thioesterase tetradecenoate (FACOAE141)
   H2O + Tetradecenoyl CoA n C141CoA -> CoA + H + tetradecenoate n C141  (cytosol)
   Genes: tesB

90. fatty acid CoA ligase hexadecanoate transport via vectoral Co A coupling (FACOAL160t2pp), EC 6.2.1.3
   ATP [cytosol] + CoA [cytosol] + H [periplasm] + Hexadecanoate n C160 [periplasm] -> AMP [cytosol] + H [cytosol] + Palmitoyl CoA n C160CoA [cytosol] + Diphosphate [cytosol]
   Genes: fadK or fadD

91. fatty acid CoA thioesterase hexadecanoate (FACOAE160), EC 3.1.2.2, 3.1.2.22
   H2O + Palmitoyl CoA n C160CoA -> CoA + H + Hexadecanoate n C160  (cytosol)
   Genes: tesB

92. fatty acid CoA ligase hexadecenoate transport via vectoral Co A coupling (FACOAL161t2pp), EC 6.2.1.3
   ATP [cytosol] + CoA [cytosol] + H [periplasm] + Hexadecenoate n C161 [periplasm] -> AMP [cytosol] + H [cytosol] + Hexadecenoyl CoA n C161CoA [cytosol] + Diphosphate [cytosol]
   Genes: fadD or fadK

93. fatty acid CoA thioesterase hexadecenoate (FACOAE161)
   H2O + Hexadecenoyl CoA n C161CoA -> CoA + H + Hexadecenoate n C161  (cytosol)
   Genes: tesB

94. fatty acid CoA ligase octadecanoate transport via vectoral Co A coupling (FACOAL180t2pp), EC 6.2.1.3
   ATP [cytosol] + CoA [cytosol] + H [periplasm] + octadecanoate n C180 [periplasm] -> AMP [cytosol] + H [cytosol] + Diphosphate [cytosol] + Stearoyl CoA n C180CoA [cytosol]
   Genes: fadD or fadK

95. fatty acid CoA thioesterase octadecanoate (FACOAE180), EC 3.1.2.2
   H2O + Stearoyl CoA n C180CoA -> CoA + H + octadecanoate n C180  (cytosol)
   Genes: tesB

96. fatty acid CoA ligase octadecenoate transport via vectoral Co A coupling (FACOAL181t2pp), EC 6.2.1.3
   ATP [cytosol] + CoA [cytosol] + H [periplasm] + octadecenoate n C181 [periplasm] -> AMP [cytosol] + H [cytosol] + Octadecenoyl CoA n C181CoA [cytosol] + Diphosphate [cytosol]
   Genes: fadD or fadK

97. fatty acid CoA thioesterase octadecenoate (FACOAE181)
   H2O + Octadecenoyl CoA n C181CoA -> CoA + H + octadecenoate n C181  (cytosol)
   Genes: tesB

98. fatty acid CoA ligase hexanoate transport via vectoral Co A coupling (FACOAL60t2pp), EC 6.2.1.3
   ATP [cytosol] + CoA [cytosol] + H [periplasm] + Hexanoate n C60 [periplasm] -> AMP [cytosol] + H [cytosol] + Hexanoyl CoA n C60CoA [cytosol] + Diphosphate [cytosol]
   Genes: fadD or fadK

99. fatty acid CoA thioesterase hexanoate (FACOAE60)
   H2O + Hexanoyl CoA n C60CoA -> CoA + H + Hexanoate n C60  (cytosol)
   Genes: tesB

100. fatty acid CoA ligase octanoate transport via vectoral Co A coupling (FACOAL80t2pp), EC 6.2.1.3
   ATP [cytosol] + CoA [cytosol] + H [periplasm] + octanoate n C80 [periplasm] -> AMP [cytosol] + H [cytosol] + Octanoyl CoA n C80CoA [cytosol] + Diphosphate [cytosol]
   Genes: fadD or fadK

101. fatty acid CoA thioesterase octanoate (FACOAE80)
   H2O + Octanoyl CoA n C80CoA -> CoA + H + octanoate n C80  (cytosol)
   Genes: tesB

102. glucosamine 1 phosphate N acetyltransferase (G1PACT), EC 2.3.1.157
   Acetyl CoA + D Glucosamine 1 phosphate -> N Acetyl D glucosamine 1 phosphate + CoA + H  (cytosol)
   Genes: glmU

103. UDP N acetylglucosamine diphosphorylase (UAGDP), EC 2.7.7.23
   N Acetyl D glucosamine 1 phosphate + H + UTP -> Diphosphate + UDP N acetyl D glucosamine  (cytosol)
   Genes: glmU

104. UDP N acetylglucosamineundecaprenylphosphate N acetylglucosamine 1 phosphate transferase (ACGAMT)
   UDP N acetyl D glucosamine + Undecaprenyl phosphate -> UMP + Undecaprenyl diphospho N acetyl glucosamine  (cytosol)
   Genes: wecA

105. UDP N acetyl D mannosaminuronic acid transferase (ACMAMUT), EC 2.4.1.180
   UDP N acetyl D mannosaminouronate + Undecaprenyl diphospho N acetyl glucosamine -> H + UDP + Undecaprenyl diphospho N acetylglucosamine N acetylmannosaminuronate  (cytosol)
   Genes: rffM

106. dTDP N 4 acetamido 4 6 dideoxy D galactose transferase (AADDGT), EC 2.4.1.325
   dTDP 4 acetamido 4 6 dideoxy D galactose + Undecaprenyl diphospho N acetylglucosamine N acetylmannosaminuronate -> dTDP + H + Undecaprenyl diphospho N acetylglucosamine N acetylmannosaminuronate N acetamido 4 6 dideoxy D galactose  (cytosol)
   Genes: wecF

107. UDP N acetylglucosamine 2 epimerase (UAG2E), EC 5.1.3.14
   UDP N acetyl D glucosamine <-> UDP N acetyl D mannosamine  (cytosol)
   Genes: wecB

108. UDP N acetyl D mannosamine oxidoreductase (UACMAMO), EC 1.1.1.336
   H2O + 2 NAD+ + UDP N acetyl D mannosamine -> 3 H + 2 Nicotinamide adenine dinucleotide reduced + UDP N acetyl D mannosaminouronate  (cytosol)
   Genes: wecC

109. UDP N acetylglucosamine 1 carboxyvinyltransferase (UAGCVT), EC 2.5.1.7
   Phosphoenolpyruvate + UDP N acetyl D glucosamine -> Phosphate + UDP N acetyl 3 O 1 carboxyvinyl D glucosamine  (cytosol)
   Genes: murA

110. UDP N acetylenolpyruvoylglucosamine reductase (UAPGR), EC 1.1.1.158
   H + Nicotinamide adenine dinucleotide phosphate reduced + UDP N acetyl 3 O 1 carboxyvinyl D glucosamine -> NADP+ + UDP N acetylmuramate  (cytosol)
   Genes: murB

111. UDP N acetylmuramoyl L alanine synthetase (UAMAS), EC 6.3.2.8
   L Alanine + ATP + UDP N acetylmuramate -> ADP + H + Phosphate + UDP N acetylmuramoyl L alanine  (cytosol)
   Genes: murC

112. UDP N acetylmuramoyl L alanyl D glutamate synthetase (UAMAGS), EC 6.3.2.9
   ATP + D Glutamate + UDP N acetylmuramoyl L alanine -> ADP + H + Phosphate + UDP N acetylmuramoyl L alanyl D glutamate  (cytosol)
   Genes: murD

113. UDP N acetylmuramoyl L alanyl D glutamyl meso 2 6 diaminopimelate synthetase (UAAGDS), EC 6.3.2.13
   meso 2 6 Diaminoheptanedioate + ATP + UDP N acetylmuramoyl L alanyl D glutamate -> ADP + H + Phosphate + UDP N acetylmuramoyl L alanyl D gamma glutamyl meso 2 6 diaminopimelate  (cytosol)
   Genes: murE

114. glucose 1 phosphate thymidylyltransferase (G1PTT), EC 2.7.7.24
   dTTP + D Glucose 1 phosphate + H -> dTDPglucose + Diphosphate  (cytosol)
   Genes: rffH or rfbA

115. dTDPglucose 4 6 dehydratase (TDPGDH), EC 4.2.1.46
   dTDPglucose -> dTDP 4 dehydro 6 deoxy D glucose + H2O  (cytosol)
   Genes: rfbB or rffG

116. dTDP 4 amino 4 6 dideoxy D glucose transaminase (TDPAGTA), EC 2.6.1.33
   dTDP 4 dehydro 6 deoxy D glucose + L Glutamate -> 2 Oxoglutarate + dTDP 4 amino 4 6 dideoxy D galactose  (cytosol)
   Genes: wecE

117. dTDP 4 amino 4 6 dideoxy D glucose acetyltransferase (TDPADGAT), EC 2.3.1.210
   Acetyl CoA + dTDP 4 amino 4 6 dideoxy D galactose -> CoA + dTDP 4 acetamido 4 6 dideoxy D galactose + H  (cytosol)
   Genes: rffC

118. dTDP 4 dehydrorhamnose 3 5 epimerase (TDPDRE), EC 5.1.3.13
   dTDP 4 dehydro 6 deoxy D glucose -> dTDP 4 dehydro 6 deoxy L mannose  (cytosol)
   Genes: rfbC

119. dTDP 4 dehydrorhamnose reductase (TDPDRR), EC 1.1.1.133
   dTDP 4 dehydro 6 deoxy L mannose + H + Nicotinamide adenine dinucleotide phosphate reduced -> dTDP L rhamnose + NADP+  (cytosol)
   Genes: rfbD

120. UTP glucose 1 phosphate uridylyltransferase irreversible (GALUi), EC 2.7.7.9
   D Glucose 1 phosphate + H + UTP -> Diphosphate + UDPglucose  (cytosol)
   Genes: galU

121. UDPglucose 6 dehydrogenase (UDPGD), EC 1.1.1.22
   H2O + 2 NAD+ + UDPglucose -> 3 H + 2 Nicotinamide adenine dinucleotide reduced + UDP D glucuronate  (cytosol)
   Genes: ugd

122. GDP 4 dehydro 6 deoxy D mannose epimerase (GDMANE), EC 5
   GDP 4 dehydro 6 deoxy D mannose -> GDP 4 oxo L fucose  (cytosol)
   Genes: fcl

123. GDP mannose mannosyl hydrolase (GDPMNH)
   GDP D mannose + H2O -> GDP + H + D Mannose  (cytosol)
   Genes: gmm

124. GDP mannose phyrophosphatase (GDPMNP), EC 3.6.1.-, 3.6.1.21
   GDP D mannose + H2O -> GMP + 2 H + D Mannose 1 phosphate  (cytosol)
   Genes: nudK

125. mannose 1 phosphate guanylyltransferase GDP (MAN1PT2), EC 2.7.7.22
   GDP + H + D Mannose 1 phosphate -> GDP D mannose + Phosphate  (cytosol)
   Genes: cpsB

126. glutamine fructose 6 phosphate transaminase (GF6PTA), EC 2.6.1.16
   D Fructose 6 phosphate + L Glutamine -> D Glucosamine 6 phosphate + L Glutamate  (cytosol)
   Genes: glmS

127. phosphoglucosamine mutase (PGAMT), EC 5.4.2.10
   D Glucosamine 1 phosphate <-> D Glucosamine 6 phosphate  (cytosol)
   Genes: glmM

128. glutamate racemase (GLUR), EC 5.1.1.3
   D Glutamate <-> L Glutamate  (cytosol)
   Genes: murI

129. GDP D mannose dehydratase (GMAND), EC 4.2.1.47
   GDP D mannose -> GDP 4 dehydro 6 deoxy D mannose + H2O  (cytosol)
   Genes: gmd

130. GDP 4 oxo L fucose reductase (GOFUCR), EC 1.1.1.271
   GDP 4 oxo L fucose + H + Nicotinamide adenine dinucleotide phosphate reduced -> GDP L fucose + NADP+  (cytosol)
   Genes: fcl

131. myo inositol 1 phosphatase (MI1PP), EC 3.1.3.25
   H2O + 1D myo Inositol 1 phosphate -> myo Inositol + Phosphate  (cytosol)
   Genes: suhB

132. undecaprenyl diphosphatase (UDCPDP), EC 3.6.1.27
   H2O + Undecaprenyl diphosphate -> H + Phosphate + Undecaprenyl phosphate  (cytosol)
   Genes: pgpB or ybjG or bacA

133. undecaprenyl diphosphatase periplasm (UDCPDPpp), EC 3.6.1.27
   H2O + Undecaprenyl diphosphate -> H + Phosphate + Undecaprenyl phosphate  (periplasm)
   Genes: ybjG or pgpB or bacA

134. UDPgalactopyranose mutase (UDPGALM), EC 5.4.99.9
   UDPgalactose -> UDP D galacto 1 4 furanose  (cytosol)
   Genes: glf